L-tryptophan biosynthesis in Cereibacter sphaeroides (strain ATCC 17023 / DSM 158 / JCM 6121 / CCUG 31486 / LMG 2827 / NBRC 12203 / NCIMB 8253 / ATH 2.4.1.) (Rhodobacter sphaeroides)

Class: Amino-acid biosynthesis

Sub-pathway: L-tryptophan from chorismate
Step 1 of 5: Anthranilate synthase component 1, gene trpE (RHOS4_05860), UniProt P95646, EC 4.1.3.27
  chorismate + L-glutamine = anthranilate + pyruvate + L-glutamate + H(+) [RHEA:21732]
  Cofactors: Mg(2+)
  Regulation: Feedback inhibited by tryptophan.
  Function: Part of a heterotetrameric complex that catalyzes the two-step biosynthesis of anthranilate, an intermediate in the biosynthesis of L-tryptophan. In the first step, the glutamine-binding beta subunit (TrpG) of anthranilate synthase (AS) provides the glutamine amidotransferase activity which generates ammonia as a substrate that, along with chorismate, is used in the second step, catalyzed by the large alpha subunit of AS (TrpE) to produce anthranilate. In the absence of TrpG, TrpE can synthesize anthranilate directly from chorismate and high concentrations of ammonia (By similarity).
Step 2 of 5: Anthranilate phosphoribosyltransferase, gene trpD (RHOS4_05830), UniProt Q9ZFA8, EC 2.4.2.18
  N-(5-phospho-beta-D-ribosyl)anthranilate + diphosphate = 5-phospho-alpha-D-ribose 1-diphosphate + anthranilate [RHEA:11768]
  Cofactors: Mg(2+)
  Evidence for the pathway: by sequence model
Step 3 of 5: N-(5'-phosphoribosyl)anthranilate isomerase, gene trpF (RHOS4_36220), UniProt Q9X4E3, EC 5.3.1.24
  N-(5-phospho-beta-D-ribosyl)anthranilate = 1-(2-carboxyphenylamino)-1-deoxy-D-ribulose 5-phosphate [RHEA:21540]
Step 4 of 5: Indole-3-glycerol phosphate synthase, gene trpC (RHOS4_05820), UniProt Q9ZFA7, EC 4.1.1.48
  1-(2-carboxyphenylamino)-1-deoxy-D-ribulose 5-phosphate + H(+) = (1S,2R)-1-C-(indol-3-yl)glycerol 3-phosphate + CO2 + H2O [RHEA:23476]
Step 5 of 5: Tryptophan synthase alpha chain, gene trpA (RHOS4_24420), UniProt Q9X4E8, EC 4.2.1.20
  (1S,2R)-1-C-(indol-3-yl)glycerol 3-phosphate + L-serine = D-glyceraldehyde 3-phosphate + L-tryptophan + H2O [RHEA:10532]
  Evidence for the pathway: by sequence model
Step 5 of 5: Tryptophan synthase beta chain, gene trpB (RHOS4_36200), UniProt Q9X4E5, EC 4.2.1.20
  (1S,2R)-1-C-(indol-3-yl)glycerol 3-phosphate + L-serine = D-glyceraldehyde 3-phosphate + L-tryptophan + H2O [RHEA:10532]
  Cofactors: pyridoxal 5'-phosphate
  Function: The beta subunit is responsible for the synthesis of L-tryptophan from indole and L-serine.
